ML-236B (cpd09743) in ModelSEED biochemistry

formula C23H34O5, charge 0, mass 390.0; SMILES CC[C@H](C)C(=O)O[C@H]1CCC=C2C=C[C@H](C)[C@H](CC[C@@H]3C[C@@H](O)CC(=O)O3)[C@H]21; InChIKey AJLFOPYRIVGYMJ-INTXDZFKSA-N

Synonyms: (1S,7S,8S,8aR)-8-{2-[(2R,4R)-4-hydroxy-6-oxotetrahydro-2H-pyran-2-yl]ethyl}-7-methyl-1,2,3,7,8,8a-hexahydronaphthalen-1-yl (2S)-2-methylbutanoate; CS 500; Compactin; ML 236 B; Mevastatin; antibiotic ML 236B; mevastatin; mevastatina

KEGG C13963; ChEBI 34848

Consumed in:
- O2 + 2 H+ + ML-236B + 2 reduced [2Fe-2S]-[ferredoxin] <=> H2O + pravastatin lactone + 2 oxidized [2Fe-2S]-[ferredoxin] (rxn53193)
- H2O + ML-236B => H+ + ML-236A + (S)-2-methylbutanoate (rxn55319)
- H2O + ML-236B => H+ + mevinic carboxylate (rxn55384)